LARS1 (Homo sapiens): relations recorded in PhosphoSitePlus

LARS1 has its phosphorylation controlled by LRRK2 [PMID 30411383].